guanine and guanosine salvage III

Organisms with evidence: Glycine max, Helianthus tuberosus
Source: PlantCyc 17.0

Reactions in order:
1. guanosine + ATP => H+ + GMP + ADP (EC 2.7.1.73; GUANOSINEKIN-RXN)
   enzyme: guanosine kinase [Helianthus tuberosus], gene not recorded; inhibited by GMP, GTP, inosine, GDP. Note: Inosine and guanosine kinase activities were detected in purified mitochondria of artichoke. The two activities reside in one enzyme. The inosine kinase activity is inhibited by guanosine, and vise versa. The enzyme has a greater affinity with guanosine than with inosine. Both enzyme activities are dependent on K+, and a divalent cation. Among the tested divalent cations, their effects are as: Ca2+ > Mn2+ > Mg2+ > Co2+.

Identifier: PWY-6618
Pathway class: Guanine and Guanosine Salvage
Part of: purine nucleosides salvage II (plant)
Linked pathways: guanosine -> guanosine nucleotides degradation II -> guanosine nucleotides degradation I
Expected taxonomic range: Archaea; Viridiplantae; Bacteria
References: PMID 10879466

Summary:
Guanosine nucleotides can be synthesized de novo. In that route GMP (GMP) is synthesized via inosine-5'-phosphate (IMP) and xanthosine-5-phosphate (XMP), which is converted to GMP by the action of GMP synthetase, an enzyme that can use either glutamine or ammonia as substrate (see guanosine nucleotides de novo biosynthesis). Note that the free base guanine or the ribonucleoside guanosine are not produced via the de novo pathway. Many organisms can also recycle guanosine nucleotides by a combination of degradation and salvage pathways. The degradation pathway is responsible for the degradation of the nucleotides to the nucleoside guanosine and the base guanine, which can be further degraded via xanthine and urate, and eventually catabolized to basic building blocks (see superpathway of guanosine nucleotides degradation (plants)). However, both guanosine and guanine can be salvaged by certain enzymes, and be converted back to nucleotide form. The enzyme inosine-guanosine kinase (EC 2.7.1.73), which has been studied in E. coli, can phosphorylate guanosine directly to the mono-nucleotide GMP. Even though genes encoding this enzyme have been identified only in bacteria and archaea [PMID 10879466], this activity has also been reported for artichoke, Helianthus tuberosus. Other routes from guanosine to GMP are described in guanine and guanosine salvage I and guanine and guanosine salvage II. Either of these routes enables the organism to salvage the degradation products of guanosine nucleotides, and recycle them back to nucleotide form.
